CELF3 (CUGBP, Elav-like family member 3)
Signalling relations curated in SPIKE. Organism: Homo sapiens.

- Interacts with: RBFOX1 (Y2H) [PMID 16713569]; ERG28 (IP) [PMID 16169070, 16713569]; ELAVL3 (IP) [PMID 16713569]; TLE1 (IP) [PMID 16169070, 16713569]; PCBP1 (IP) [PMID 16713569]; SOBP (Y2H) [PMID 16169070]